Regulon: Lysine regulon
Species: Clostridium tetani E88
Database: RegPrecise 3
Biological process: Lysine biosynthesis
Effector: Lysine
Regulator family: RF00168
Regulog: Lysine - Clostridiaceae
Regulator type: RNA regulatory element
Size: 2 genes in 2 operons
Method: comparative genomics reconstruction; positions are relative to the first gene's start codon

Regulated operons:
Operon lysW
  Element: AGAAAGGTAGAGGCG... at -318 (score 106.4)
  lysW (CTC00567): Predicted lysine transporter, NhaC family
Operon lysA
  Element: TACCCAGGGTAGAGG... at -247 (score 93.8)
  lysA (CTC02456): Diaminopimelate decarboxylase (EC 4.1.1.20)
